Organism: Mus musculus
Source: CORUM
Purification: cross-linking studies; coimmunoprecipitation
Reference: PMID 11583631

Subunits (2):
- Bcl2l1 (BCL2-like 1): Bcl-2-like protein 1
- Bcl2l11 (BCL2 like 11): Bcl-2-like protein 11

Complex: BIM-BCL2xL complex
Functions: regulation of programmed cell death; mitochondrial outer membrane
